Pathway figure: DEGs are potentially related to Alzheimer’s relevant pathways and functions
Paper: A Human Embryonic Stem Cell Model of Aβ-Dependent Chronic Progressive Neurodegeneration. Teresa Ubina, et al. Front Neurosci. 2019;13:1007. PMC6763609, F11
Candidate Homo sapiens genes, from OCR of the figure and alias matching: PPP1R17, MME, ALDH1A2, TNFSF10, HAPLN1, GRP, DKK1, NTRK1, SERPINA3, SCN1A, GDA, DLX4, PCP4, THOP1
Candidate Mus musculus genes, from OCR of the figure and alias matching: Ppp1r17, Mme, Aldh1a2, Tnfsf10, Hapln1, Grp, Dkk1, Ntrk1, Scn1a, Gda, Dlx4, Pcp4, Ad, Thop1, H9, soo

Caption: DEGs are potentially related to Alzheimer’s relevant pathways and functions. (Top) IPA pathway analysis of DEGs in the Aβ42 vs. H9 comparison identified “decreased memory” (z = –2.213) and “increased neuronal cell death” (z = 1.658) as the lowest and highest scoring functional pathways. Individual genes are shown as graphic symbols representing molecule type and color coded by FC values (red = UP, green = DN). (Bottom) The most relevant IPA disease-related canonical pathway was “Neuroprotective role of THOP1 in Alzheimer’s disease” (p = 9.95E–03, overlap = 2 of 40 total genes in this pathway). The pathway genes were MME (aka NEP, neprilysin) an Aβ degrading metalloproteinase and SERPINA3 (aka ACT, alpha-1 antitrypsin) a protease inhibitor found in AD plaques (Top, circled in blue). MME is not directly included in the IPA “decreased memory” function but could potentially be related through its relationship to GRP.
